Organism: Salmonella choleraesuis (strain SC-B67)

Sub-pathway: D-glyceraldehyde 3-phosphate and pyruvate from D-galactonate
Step 1 of 3: D-galactonate dehydratase, gene dgoD (SCH_3745), UniProt Q57I11, EC 4.2.1.6
  D-galactonate = 2-dehydro-3-deoxy-D-galactonate + H2O [RHEA:18649]
  Cofactors: Mg(2+)
  Evidence for the pathway: by sequence model

Pathway: D-galactonate degradation (carbohydrate acid metabolism) in Salmonella choleraesuis (strain SC-B67).
